Organism: Homo sapiens
Source: Vesiclepedia, tissue

Members (193):
2, A2M, ABCC6, ACAN, ACTB, ACTBL2, ACTG2, ACTN1, ACTR1A, AGT, AKAP9, ALDOA, ANKRD11, ANXA1, ANXA11, ANXA2, ANXA4, ANXA5, ANXA6, APLP2, APOA1, APOB, APOE, APOL1, ARPC2, ARPC4, ATP1B3, ATP5F1B, ATP6V1A, ATP6V1B2, B4GALNT3, BAZ1A, BLVRB, C1QC, C3, C4A, C4B, C5, C8B, C8G, C9, CALR, CAP1, CAPG, CAPZA1, CAPZA2, CD14, CD19, CD44, CD74
CD82, CDC42, CELSR2, CFL1, CLIC1, CLIP3, CLU, CNTN2, CP, CTSD, CUL4B, DNAH7, DNAH9, DPP8, EARS2, EEF1A1, EEF2, EMILIN2, ENO1, ENO2, EZR, F2, F8, FBP1, FCAR, FCER1G, FGF12, FLNA, FN1, GAPDH, GART, GC, GDI2, GSN, GSTO1, GSTP1, HIVEP3, HLA-DRA, HPR, HRG, HSP90AA1, HSP90AB1, HSPA1A, HSPA1B, HSPA1L, HSPA2, HSPA6, HSPA8, HTT, IDH1
INPP4B, IQGAP1, ISG15, ITGB2, ITIH1, ITIH3, ITIH4, KCNAB2, KCNH3, KIF5A, KIF5B, KNG1, LCP1, LDHB, LGALS3, LMNA, LRRFIP2, MARCKS, MDH1, MMP9, MYH11, MYH9, MYL12A, MYL12B, MYO1F, NCL, NDUFV1, NPM1, NUCB1, P4HB, PELI2, PFN1, PGD, PGK1, PGK2, PGLYRP2, PKDREJ, PKM, PLEC, PLG, PLS3, PLXNC1, PON1, PPL, PRDX1, PRDX6, PRKAG2, PRKDC, PSAP, PSME1
RAB35, RAB5A, RAB7A, RBM6, RELA, RNF17, RPSA, S100A6, SAMHD1, SERPINA1, SERPINB2, SERPIND1, SERPING1, SNX1, SOWAHC, SPP1, TF, THBS1, TLN1, TP53BP2, TPM3, TPM4, TRAPPC8, TTN, TUBA1C, TUBB, TUBB3, UGP2, VAT1, VCL, VCP, VIM, VTN, WARS1, WDR1, XPNPEP3, YWHAB, YWHAE, YWHAZ, ZC3H15, ZFR, ZNF785, ZNF831

Category: Macrophages